Text mining of the figure suggests these Homo sapiens genes: LIF, CNTF, IFNG, GCH1, NGF, PTS, SPR, DHFR, QDPR

Caption: Intracellular levels of BH4 depend on three production conduits the de novo synthesis pathway, the recycling pathway and the salvage pathway. BH4 biosynthesis is mediated through the de novo pathway which can be modulated by numerous inflammatory signals, notably through direct regulation of the rate-limiting enzyme GCH1. The recycling pathway allows the recreation of BH4 from the BH2 dispensed by the hydroxylases and is essential to maintain the proper ratio of BH4/BH2 levels. Precise physiological roles for the salvage pathway are not fully characterized, but it acts to keep BH4 levels stable in a similar way to the recycling pathway. Known mutations for key enzymes of the metabolism of BH4 are indicated by an asterisk.
Paper: GCH1, BH4 and Pain. Alban Latremoliere, et al. Curr Pharm Biotechnol. ;12(10):1728-1741. PMC4469332, F2
Pathway figure: Intracellular levels of BH4 depend on three production conduits the de novo synthesis pathway, the recycling pathway and the salvage pathway
